Ortholog: Poxviridae cap-specific mRNA (nucleoside-2'-O-)-methyltransferase
KEGG ortholog K21516
Symbol: PAPS
EC: 2.1.1.57

[Functional classification]
* KEGG Orthology (KO) > Brite Hierarchies > Viral protein families > Viral proteins
* Enzymes > 2. Transferases > 2.1  Transferring one-carbon groups > 2.1.1  Methyltransferases > 2.1.1.57  methyltransferase cap1
* Viral proteins > dsDNA viruses > Poxviridae

[Cross-references]
* GO: 0004483

[References]
* Schnierle BS et al. Cap-specific mRNA (nucleoside-O2'-)-methyltransferase and poly(A) polymerase stimulatory activities of vaccinia virus are mediated by a single protein. Proc Natl Acad Sci U S A 89:2897-901 (1992) PMID:1313572
* Gershon PD et al. Poly(A) polymerase and a dissociable polyadenylation stimulatory factor encoded by vaccinia virus. Cell 66:1269-78 (1991) PMID:1670500
* Latner DR et al. The positive transcription elongation factor activity of the vaccinia virus J3 protein is independent from its (nucleoside-2'-O-) methyltransferase and poly(A) polymerase stimulatory functions. Virology 301:64-80 (2002) doi:10.1006/viro.2002.1538
